Ortholog: polysaccharidase protein
KEGG ortholog K12547
Symbol: plyA
